Pathway figure: Network exploration options
Paper: SynSysNet: integration of experimental data on synaptic protein–protein interactions with drug-target relations. Joachim von Eichborn, et al. Nucleic Acids Res. 2013 Jan;41(Database issue):D834-D840. PMC3531074, F3
Automatic matches of the figure's words to Homo sapiens gene names (unchecked): UTY, TES, TTR

Caption: Network exploration options. Step 4 shows the example of a subnetwork for α-synuclein. On the right side, references with links to PubMed are displayed. The circles correspond to self-interactions. The weight of 8.0 and the circle in the graph correspond to the experimental confidence score of synuclein–synuclein interactions (see ‘Materials and Methods’ section). In Step 5, additional interactors of α-synuclein were loaded. The network can be exported in its current form in XGMML format through the button in the upper right corner. Detailed information on the compounds can be displayed in a new tab. At the bottom of the details page, pathways for different diseases are listed and can be viewed as shown here for Parkinson’s disease (enriched KEGG pathway). Yellow boxes indicate KEGG targets with drug info in SynSysNet. Mouse-over results in a tool-tip (pop-up) that contains detailed drug-target information.
